L-ornithine degradation I (L-proline biosynthesis)

Source: MetaCyc pathway diagram

Processes:
1. L-ornithine => pro + ammonium
   catalysed by: ArcB (needs or is activated by NAD+, arg); ArcB (needs or is activated by NAD+) (inhibited by iodoacetate, O2)

Identifier: ORN-AMINOPENTANOATE-CAT-PWY
